Curated chemical-gene interactions, Comparative Toxicogenomics Database
Organism: organism not stated

The compound results in increased activity of protein:
- OPRD1 (PMID 24345467)

Compound: Enkephalin, Methionine (MeSH D004744)
